Pathway: L-isoleucine biosynthesis
Organism: Chloroherpeton thalassium (strain ATCC 35110 / GB-78)

Class: Amino-acid biosynthesis

Sub-pathway: L-isoleucine from 2-oxobutanoate
Step 2 of 4: Ketol-acid reductoisomerase (NADP(+)), gene ilvC (Ctha_1629), UniProt B3QSP0, EC 1.1.1.86
  (2R)-2,3-dihydroxy-3-methylbutanoate + NADP(+) = (2S)-2-acetolactate + NADPH + H(+) [RHEA:22068]
  (2R,3R)-2,3-dihydroxy-3-methylpentanoate + NADP(+) = (S)-2-ethyl-2-hydroxy-3-oxobutanoate + NADPH + H(+) [RHEA:13493]
  Cofactors: Mg(2+)
  Function: Involved in the biosynthesis of branched-chain amino acids (BCAA). Catalyzes an alkyl-migration followed by a ketol-acid reduction of (S)-2-acetolactate (S2AL) to yield (R)-2,3-dihydroxy-isovalerate. In the isomerase reaction, S2AL is rearranged via a Mg-dependent methyl migration to produce 3-hydroxy-3-methyl-2-ketobutyrate (HMKB). In the reductase reaction, this 2-ketoacid undergoes a metal-dependent reduction by NADPH to yield (R)-2,3-dihydroxy-isovalerate.
  Evidence for the pathway: by sequence model
Step 3 of 4: Dihydroxy-acid dehydratase, gene ilvD (Ctha_1632), UniProt B3QSP3, EC 4.2.1.9
  (2R)-2,3-dihydroxy-3-methylbutanoate => 3-methyl-2-oxobutanoate + H2O [RHEA:24809]
  (2R,3R)-2,3-dihydroxy-3-methylpentanoate => (S)-3-methyl-2-oxopentanoate + H2O [RHEA:27694]
  Cofactors: [2Fe-2S] cluster, Mg(2+)
  Evidence for the pathway: by sequence model
